Pathway: 1-deoxy-D-xylulose 5-phosphate biosynthesis
Organism: Corynebacterium glutamicum (strain R)

Class: Metabolic intermediate biosynthesis

Sub-pathway: 1-deoxy-D-xylulose 5-phosphate from D-glyceraldehyde 3-phosphate and pyruvate
Step 1 of 1: 1-deoxy-D-xylulose-5-phosphate synthase, gene dxs (cgR_1731), UniProt A4QEQ9, EC 2.2.1.7
  D-glyceraldehyde 3-phosphate + pyruvate + H(+) = 1-deoxy-D-xylulose 5-phosphate + CO2 [RHEA:12605]
  Cofactors: Mg(2+), thiamine diphosphate
  Evidence for the pathway: by sequence model
